Pathway figure: Transsulfuration and H2S oxidation pathways
Paper: Abnormalities of hydrogen sulfide and glutathione pathways in mitochondrial dysfunction. Catarina M Quinzii, et al. J Adv Res. 2021 Jan;27:79-84. PMC7728579, F2
Candidate Homo sapiens genes, from OCR of the figure and alias matching: SUOX, CBS, TST, ETHE1, C2

Caption: Transsulfuration and H2S oxidation pathways. In the transsulfuration pathway (in orange), the enzymes cystathionine β-synthase (CBS) and cystationine γ-ligase (CSE) use cysteine as a substrate for the synthesis of sulfides (H2S). The same cysteine is used by glutamate cysteine ligase (GCL) for the synthesis of GSH in the glutathione pathway (not shown). In the mitochondrial H2S oxidation (in red), sulfide-quinone oxidoreductase (SQR) converts sulfide into thiosulfate by transferring two electrons from H2S to CoQ. Thiosulfate is then converted into sulfite by thiosulfate sulfurtransferase (TST) and persulfide dioxygenase (ETHE1), a reaction that requires glutathione (GSH) as an electron acceptor. Excess sulfite is converted into sulfate by sulfite oxidase (SUOX). 3-MP = 3-mercaptopyruvate, 3-MST = 3-mercaptopyruvate sulfurtransferase, CoQ Ox = Coenzyme Q oxidized, CoQRed = Coenzyme Q reduced.
